A logical model

- Cdt1: level 1 if pRB = 0 and Myc = 0 and E2F1 = 1 and CyclinE = 0 and ORC = 1 and Cdc6 = 1 and geminin = 0 or pRB = 0 and Myc = 0 and E2F1 = 1 and CyclinE = 1 and ORC = 1 and Cdc6 = 1 and geminin = 0 and Cdc25A = 0 or pRB = 0 and Myc = 0 and E2F1 = 1 and CyclinE = 1 and ORC = 1 and Cdc6 = 1 and geminin = 0 and Cdc25A = 1 and CyclinA = 0 or pRB = 0 and Myc = 1 and E2F1 = 0 and CyclinE = 0 and ORC = 1 and Cdc6 = 1 and Pre_RC = 1 and geminin = 0 or pRB = 0 and Myc = 1 and E2F1 = 0 and CyclinE = 1 and ORC = 1 and Cdc6 = 1 and Pre_RC = 1 and geminin = 0 and Cdc25A = 0 or pRB = 0 and Myc = 1 and E2F1 = 0 and CyclinE = 1 and ORC = 1 and Cdc6 = 1 and Pre_RC = 1 and geminin = 0 and Cdc25A = 1 and CyclinA = 0 or pRB = 0 and Myc = 1 and E2F1 = 1 and CyclinE = 0 and ORC = 1 and Cdc6 = 1 and geminin = 0 or pRB = 0 and Myc = 1 and E2F1 = 1 and CyclinE = 1 and ORC = 1 and Cdc6 = 1 and geminin = 0 and Cdc25A = 0 or pRB = 0 and Myc = 1 and E2F1 = 1 and CyclinE = 1 and ORC = 1 and Cdc6 = 1 and geminin = 0 and Cdc25A = 1 and CyclinA = 0 or pRB = 1 and Myc = 0 and E2F1 = 1 and CyclinE = 0 and ORC = 1 and Cdc6 = 1 and Pre_RC = 1 and geminin = 0 or pRB = 1 and Myc = 0 and E2F1 = 1 and CyclinE = 1 and ORC = 1 and Cdc6 = 1 and Pre_RC = 1 and geminin = 0 and Cdc25A = 0 or pRB = 1 and Myc = 0 and E2F1 = 1 and CyclinE = 1 and ORC = 1 and Cdc6 = 1 and Pre_RC = 1 and geminin = 0 and Cdc25A = 1 and CyclinA = 0 or pRB = 1 and Myc = 1 and E2F1 = 0 and CyclinE = 0 and ORC = 1 and Cdc6 = 1 and Pre_RC = 1 and geminin = 0 or pRB = 1 and Myc = 1 and E2F1 = 0 and CyclinE = 1 and ORC = 1 and Cdc6 = 1 and Pre_RC = 1 and geminin = 0 and Cdc25A = 0 or pRB = 1 and Myc = 1 and E2F1 = 0 and CyclinE = 1 and ORC = 1 and Cdc6 = 1 and Pre_RC = 1 and geminin = 0 and Cdc25A = 1 and CyclinA = 0 or pRB = 1 and Myc = 1 and E2F1 = 1 and CyclinE = 0 and ORC = 1 and Cdc6 = 1 and geminin = 0 or pRB = 1 and Myc = 1 and E2F1 = 1 and CyclinE = 1 and ORC = 1 and Cdc6 = 1 and geminin = 0 and Cdc25A = 0 or pRB = 1 and Myc = 1 and E2F1 = 1 and CyclinE = 1 and ORC = 1 and Cdc6 = 1 and geminin = 0 and Cdc25A = 1 and CyclinA = 0; otherwise 0
   inputs: pRB (inhibits), Myc (activates), E2F1 (activates), CyclinE (inhibits), ORC (activates), Cdc6 (activates), Pre_RC (activates), geminin (inhibits), Cdc25A (inhibits), CyclinA (inhibits)
- Pre_RC: level 1 if ORC = 1 and Cdc6 = 1 and Cdt1 = 1 and Replication = 0 or ORC = 1 and Cdc6 = 1 and Cdt1 = 1 and Replication = 1 and f4N_DNA = 0; otherwise 0
   inputs: ORC (activates), Cdc6 (activates), Cdt1 (activates), Replication (inhibits), f4N_DNA (inhibits)
- geminin: level 1 if E2F1 = 1 and pAPC = 0 and Cdh1 = 0 or E2F1 = 1 and pAPC = 1 and Cdc20 = 0 and Cdh1 = 0; otherwise 0
   inputs: E2F1 (activates), pAPC (inhibits), Cdc20 (inhibits), Cdh1 (inhibits)
- CyclinA_mRNA: level 1 if pRB = 0 and E2F1 = 0 and FoxM1 = 1 and CAD = 0 or pRB = 0 and E2F1 = 1 and CAD = 0 or pRB = 1 and FoxM1 = 1 and CAD = 0; otherwise 0
   inputs: pRB (inhibits), E2F1 (activates), FoxM1 (activates), CAD (inhibits)
- Emi1: level 1 if p21 = 0 and Plk1 = 0 or p21 = 0 and Plk1 = 1 and CyclinB = 0 or p21 = 0 and Plk1 = 1 and CyclinB = 1 and Cdk1 = 0 or p21 = 0 and Plk1 = 1 and CyclinB = 1 and Cdk1 = 1 and U_Kinetochores = 0 and A_Kinetochores = 0 or p21 = 1 and pRB = 0 and Plk1 = 0 or p21 = 1 and pRB = 0 and Plk1 = 1 and CyclinB = 0 or p21 = 1 and pRB = 0 and Plk1 = 1 and CyclinB = 1 and Cdk1 = 0 or p21 = 1 and pRB = 0 and Plk1 = 1 and CyclinB = 1 and Cdk1 = 1 and U_Kinetochores = 0 and A_Kinetochores = 0 or p21 = 1 and pRB = 1 and E2F1 = 1 and Plk1 = 0 or p21 = 1 and pRB = 1 and E2F1 = 1 and Plk1 = 1 and CyclinB = 0 or p21 = 1 and pRB = 1 and E2F1 = 1 and Plk1 = 1 and CyclinB = 1 and Cdk1 = 0 or p21 = 1 and pRB = 1 and E2F1 = 1 and Plk1 = 1 and CyclinB = 1 and Cdk1 = 1 and U_Kinetochores = 0 and A_Kinetochores = 0; otherwise 0
   inputs: p21 (inhibits), pRB (inhibits), E2F1 (activates), Plk1 (inhibits), CyclinB (inhibits), Cdk1 (inhibits), U_Kinetochores (inhibits), A_Kinetochores (inhibits)
- FoxM1: level 1 if YAP = 0 and Myc = 0 and Cdc25A = 0 and Plk1 = 1 and CyclinB = 1 and Cdk1 = 1 or YAP = 0 and Myc = 0 and Cdc25A = 1 and Cdc25B = 0 and Plk1 = 1 and CyclinB = 1 and Cdk1 = 1 or YAP = 0 and Myc = 0 and Cdc25A = 1 and Cdc25B = 1 and Plk1 = 0 and CyclinA = 1 or YAP = 0 and Myc = 0 and Cdc25A = 1 and Cdc25B = 1 and Plk1 = 1 and CyclinA = 0 and CyclinB = 1 and Cdk1 = 1 or YAP = 0 and Myc = 0 and Cdc25A = 1 and Cdc25B = 1 and Plk1 = 1 and CyclinA = 1 or YAP = 0 and Myc = 1 and CyclinE = 0 and Cdc25A = 0 and Plk1 = 1 and CyclinB = 1 and Cdk1 = 1 or YAP = 0 and Myc = 1 and CyclinE = 0 and Cdc25A = 1 and Cdc25B = 0 and Plk1 = 1 and CyclinB = 1 and Cdk1 = 1 or YAP = 0 and Myc = 1 and CyclinE = 0 and Cdc25A = 1 and Cdc25B = 1 and Plk1 = 0 and CyclinA = 1 or YAP = 0 and Myc = 1 and CyclinE = 0 and Cdc25A = 1 and Cdc25B = 1 and Plk1 = 1 and CyclinA = 0 and CyclinB = 1 and Cdk1 = 1 or YAP = 0 and Myc = 1 and CyclinE = 0 and Cdc25A = 1 and Cdc25B = 1 and Plk1 = 1 and CyclinA = 1 or YAP = 0 and Myc = 1 and CyclinE = 1 or YAP = 1 and CyclinE = 0 and Cdc25A = 0 and Plk1 = 1 and CyclinB = 1 and Cdk1 = 1 or YAP = 1 and CyclinE = 0 and Cdc25A = 1 and Cdc25B = 0 and Plk1 = 1 and CyclinB = 1 and Cdk1 = 1 or YAP = 1 and CyclinE = 0 and Cdc25A = 1 and Cdc25B = 1 and Plk1 = 0 and CyclinA = 1 or YAP = 1 and CyclinE = 0 and Cdc25A = 1 and Cdc25B = 1 and Plk1 = 1 and CyclinA = 0 and CyclinB = 1 and Cdk1 = 1 or YAP = 1 and CyclinE = 0 and Cdc25A = 1 and Cdc25B = 1 and Plk1 = 1 and CyclinA = 1 or YAP = 1 and CyclinE = 1; otherwise 0
   inputs: YAP (activates), Myc (activates), CyclinE (activates), Cdc25A (activates), Cdc25B (activates), Plk1 (activates), CyclinA (activates), CyclinB (activates), Cdk1 (activates)
- Cdc25A: level 1 if GSK3 = 0 and pRB = 0 and E2F1 = 0 and CyclinE = 0 and FoxM1 = 1 and CyclinA = 0 and CyclinB = 0 and Cdh1 = 0 and CHK1 = 0 or GSK3 = 0 and pRB = 0 and E2F1 = 0 and CyclinE = 0 and FoxM1 = 1 and CyclinA = 0 and CyclinB = 1 and Cdk1 = 0 and Cdh1 = 0 and CHK1 = 0 or GSK3 = 0 and pRB = 0 and E2F1 = 0 and CyclinE = 0 and FoxM1 = 1 and CyclinA = 0 and CyclinB = 1 and Cdk1 = 1 and Cdh1 = 0 or GSK3 = 0 and pRB = 0 and E2F1 = 0 and CyclinE = 0 and FoxM1 = 1 and CyclinA = 1 and Cdh1 = 0 or GSK3 = 0 and pRB = 0 and E2F1 = 0 and CyclinE = 1 and FoxM1 = 1 and Cdh1 = 0 or GSK3 = 0 and pRB = 0 and E2F1 = 1 and CyclinE = 0 and FoxM1 = 0 and CyclinA = 0 and CyclinB = 0 and Cdh1 = 0 and CHK1 = 0 or GSK3 = 0 and pRB = 0 and E2F1 = 1 and CyclinE = 0 and FoxM1 = 0 and CyclinA = 0 and CyclinB = 1 and Cdk1 = 0 and Cdh1 = 0 and CHK1 = 0 or GSK3 = 0 and pRB = 0 and E2F1 = 1 and CyclinE = 0 and FoxM1 = 0 and CyclinA = 0 and CyclinB = 1 and Cdk1 = 1 and Cdh1 = 0 or GSK3 = 0 and pRB = 0 and E2F1 = 1 and CyclinE = 0 and FoxM1 = 0 and CyclinA = 1 and Cdh1 = 0 or GSK3 = 0 and pRB = 0 and E2F1 = 1 and CyclinE = 0 and FoxM1 = 1 and CyclinA = 0 and CyclinB = 0 and CHK1 = 0 or GSK3 = 0 and pRB = 0 and E2F1 = 1 and CyclinE = 0 and FoxM1 = 1 and CyclinA = 0 and CyclinB = 1 and Cdk1 = 0 and CHK1 = 0 or GSK3 = 0 and pRB = 0 and E2F1 = 1 and CyclinE = 0 and FoxM1 = 1 and CyclinA = 0 and CyclinB = 1 and Cdk1 = 1 or GSK3 = 0 and pRB = 0 and E2F1 = 1 and CyclinE = 0 and FoxM1 = 1 and CyclinA = 1 or GSK3 = 0 and pRB = 0 and E2F1 = 1 and CyclinE = 1 and FoxM1 = 0 and Cdh1 = 0 or GSK3 = 0 and pRB = 0 and E2F1 = 1 and CyclinE = 1 and FoxM1 = 1 or GSK3 = 0 and pRB = 1 and CyclinE = 0 and FoxM1 = 1 and CyclinA = 0 and CyclinB = 0 and Cdh1 = 0 and CHK1 = 0 or GSK3 = 0 and pRB = 1 and CyclinE = 0 and FoxM1 = 1 and CyclinA = 0 and CyclinB = 1 and Cdk1 = 0 and Cdh1 = 0 and CHK1 = 0 or GSK3 = 0 and pRB = 1 and CyclinE = 0 and FoxM1 = 1 and CyclinA = 0 and CyclinB = 1 and Cdk1 = 1 and Cdh1 = 0 or GSK3 = 0 and pRB = 1 and CyclinE = 0 and FoxM1 = 1 and CyclinA = 1 and Cdh1 = 0 or GSK3 = 0 and pRB = 1 and CyclinE = 1 and FoxM1 = 1 and Cdh1 = 0 or GSK3 = 1 and pRB = 0 and E2F1 = 0 and CyclinE = 0 and FoxM1 = 1 and CyclinA = 0 and CyclinB = 1 and Cdk1 = 1 and Cdh1 = 0 or GSK3 = 1 and pRB = 0 and E2F1 = 0 and CyclinE = 0 and FoxM1 = 1 and CyclinA = 1 and Cdh1 = 0 or GSK3 = 1 and pRB = 0 and E2F1 = 0 and CyclinE = 1 and FoxM1 = 1 and Cdh1 = 0 or GSK3 = 1 and pRB = 0 and E2F1 = 1 and CyclinE = 0 and FoxM1 = 0 and CyclinA = 0 and CyclinB = 1 and Cdk1 = 1 and Cdh1 = 0 or GSK3 = 1 and pRB = 0 and E2F1 = 1 and CyclinE = 0 and FoxM1 = 0 and CyclinA = 1 and Cdh1 = 0 or GSK3 = 1 and pRB = 0 and E2F1 = 1 and CyclinE = 0 and FoxM1 = 1 and CyclinA = 0 and CyclinB = 1 and Cdk1 = 1 or GSK3 = 1 and pRB = 0 and E2F1 = 1 and CyclinE = 0 and FoxM1 = 1 and CyclinA = 1 or GSK3 = 1 and pRB = 0 and E2F1 = 1 and CyclinE = 1 and FoxM1 = 0 and Cdh1 = 0 or GSK3 = 1 and pRB = 0 and E2F1 = 1 and CyclinE = 1 and FoxM1 = 1 or GSK3 = 1 and pRB = 1 and CyclinE = 0 and FoxM1 = 1 and CyclinA = 0 and CyclinB = 1 and Cdk1 = 1 and Cdh1 = 0 or GSK3 = 1 and pRB = 1 and CyclinE = 0 and FoxM1 = 1 and CyclinA = 1 and Cdh1 = 0 or GSK3 = 1 and pRB = 1 and CyclinE = 1 and FoxM1 = 1 and Cdh1 = 0; otherwise 0
   inputs: GSK3 (inhibits), pRB (inhibits), E2F1 (activates), CyclinE (activates), FoxM1 (activates), CyclinA (activates), CyclinB (activates), Cdk1 (activates), Cdh1 (inhibits), CHK1 (inhibits)
- Wee1: level 1 if Plk1 = 0 and CyclinB = 0 and Replication = 0 and CHK1 = 1 and Casp3 = 0 or Plk1 = 0 and CyclinB = 0 and Replication = 1 and Casp3 = 0 or Plk1 = 0 and CyclinB = 1 and Cdk1 = 0 and Replication = 0 and CHK1 = 1 and Casp3 = 0 or Plk1 = 0 and CyclinB = 1 and Cdk1 = 0 and Replication = 1 and Casp3 = 0 or Plk1 = 1 and CyclinA = 0 and CyclinB = 0 and Replication = 0 and CHK1 = 1 and Casp3 = 0 or Plk1 = 1 and CyclinA = 0 and CyclinB = 0 and Replication = 1 and Casp3 = 0 or Plk1 = 1 and CyclinA = 0 and CyclinB = 1 and Cdk1 = 0 and Replication = 0 and CHK1 = 1 and Casp3 = 0 or Plk1 = 1 and CyclinA = 0 and CyclinB = 1 and Cdk1 = 0 and Replication = 1 and Casp3 = 0 or Plk1 = 1 and CyclinA = 1 and CyclinB = 0 and Cdk1 = 0 and Replication = 0 and CHK1 = 1 and Casp3 = 0 or Plk1 = 1 and CyclinA = 1 and CyclinB = 0 and Cdk1 = 0 and Replication = 1 and Casp3 = 0 or Plk1 = 1 and CyclinA = 1 and CyclinB = 0 and Cdk1 = 1 and CHK1 = 1 and Casp3 = 0 or Plk1 = 1 and CyclinA = 1 and CyclinB = 1 and Cdk1 = 0 and Replication = 0 and CHK1 = 1 and Casp3 = 0 or Plk1 = 1 and CyclinA = 1 and CyclinB = 1 and Cdk1 = 0 and Replication = 1 and Casp3 = 0; otherwise 0
   inputs: Plk1 (inhibits), CyclinA (inhibits), CyclinB (inhibits), Cdk1 (inhibits), Replication (activates), CHK1 (activates), Casp3 (inhibits)
- Cdc25B: level 1 if FoxM1 = 1 and f4N_DNA = 1; otherwise 0
   inputs: FoxM1 (activates), f4N_DNA (activates)
- Plk1: level 1 if FoxM1 = 0 and Cdc25A = 0 and CyclinB = 1 and Cdk1 = 1 and Cdh1 = 0 and Plk1_H = 1 or FoxM1 = 0 and Cdc25A = 1 and Wee1 = 0 and CyclinA = 0 and CyclinB = 1 and Cdk1 = 1 and Cdh1 = 0 and Plk1_H = 1 or FoxM1 = 0 and Cdc25A = 1 and Wee1 = 0 and CyclinA = 1 and Cdh1 = 0 and Plk1_H = 1 or FoxM1 = 0 and Cdc25A = 1 and Wee1 = 1 and CyclinB = 1 and Cdk1 = 1 and Cdh1 = 0 and Plk1_H = 1 or FoxM1 = 1 and Cdc25A = 0 and CyclinB = 1 and Cdk1 = 1 and Cdh1 = 0 or FoxM1 = 1 and Cdc25A = 1 and Wee1 = 0 and CyclinA = 0 and CyclinB = 1 and Cdk1 = 1 and Cdh1 = 0 or FoxM1 = 1 and Cdc25A = 1 and Wee1 = 0 and CyclinA = 1 and Cdh1 = 0 or FoxM1 = 1 and Cdc25A = 1 and Wee1 = 1 and CyclinB = 1 and Cdk1 = 1 and Cdh1 = 0; otherwise 0
   inputs: FoxM1 (activates), Cdc25A (activates), Wee1 (inhibits), CyclinA (activates), CyclinB (activates), Cdk1 (activates), Cdh1 (inhibits), Plk1_H (activates)
- CyclinA: level 1 if CyclinA_mRNA = 1 and Emi1 = 0 and Cdc25A = 0 and CyclinA = 1 and UbcH10 = 0 and pAPC = 0 and Cdh1 = 0 or CyclinA_mRNA = 1 and Emi1 = 0 and Cdc25A = 1 and pAPC = 0 and Cdh1 = 0 or CyclinA_mRNA = 1 and Emi1 = 1 and Cdc25A = 0 and CyclinA = 1 and UbcH10 = 0 and pAPC = 0 or CyclinA_mRNA = 1 and Emi1 = 1 and Cdc25A = 0 and CyclinA = 1 and UbcH10 = 1 and pAPC = 0 and Cdh1 = 0 or CyclinA_mRNA = 1 and Emi1 = 1 and Cdc25A = 1 and pAPC = 0; otherwise 0
   inputs: CyclinA_mRNA (activates), Emi1 (activates), Cdc25A (activates), CyclinA (activates), UbcH10 (inhibits), pAPC (inhibits), Cdh1 (inhibits)
- Cdc25C: level 1 if Cdc25B = 0 and Plk1 = 1 and CyclinB = 1 and Cdk1 = 1 and f4N_DNA = 1 or Cdc25B = 1 and Plk1 = 1 and CyclinB = 0 and CHK1 = 0 and f4N_DNA = 1 or Cdc25B = 1 and Plk1 = 1 and CyclinB = 1 and Cdk1 = 0 and CHK1 = 0 and f4N_DNA = 1 or Cdc25B = 1 and Plk1 = 1 and CyclinB = 1 and Cdk1 = 1 and f4N_DNA = 1; otherwise 0
   inputs: Cdc25B (activates), Plk1 (activates), CyclinB (activates), Cdk1 (activates), CHK1 (inhibits), f4N_DNA (activates)
- CyclinB: level 1 if FoxO3 = 0 and FoxM1 = 1 and pAPC = 0 and Cdh1 = 0 or FoxO3 = 0 and FoxM1 = 1 and pAPC = 1 and Cdc20 = 0 and Cdh1 = 0 or FoxO3 = 1 and FoxM1 = 0 and CyclinB = 1 and pAPC = 0 and Cdh1 = 0 or FoxO3 = 1 and FoxM1 = 0 and CyclinB = 1 and pAPC = 1 and Cdc20 = 0 and Cdh1 = 0 or FoxO3 = 1 and FoxM1 = 1 and pAPC = 0 and Cdh1 = 0 or FoxO3 = 1 and FoxM1 = 1 and pAPC = 1 and Cdc20 = 0 and Cdh1 = 0; otherwise 0
   inputs: FoxO3 (activates), FoxM1 (activates), CyclinB (activates), pAPC (inhibits), Cdc20 (inhibits), Cdh1 (inhibits)
- UbcH10: level 1 if CyclinA = 0 and CyclinB = 0 and UbcH10 = 0 and Cdh1 = 0 or CyclinA = 0 and CyclinB = 0 and UbcH10 = 1 and Cdc20 = 0 and Cdh1 = 0 or CyclinA = 0 and CyclinB = 0 and UbcH10 = 1 and Cdc20 = 1 or CyclinA = 0 and CyclinB = 1 and UbcH10 = 0 and Cdh1 = 0 or CyclinA = 0 and CyclinB = 1 and UbcH10 = 1 or CyclinA = 1 and UbcH10 = 0 and Cdh1 = 0 or CyclinA = 1 and UbcH10 = 1; otherwise 0
   inputs: CyclinA (activates), CyclinB (activates), UbcH10 (activates), Cdc20 (activates), Cdh1 (inhibits)
- Cdk1: level 1 if Wee1 = 0 and Cdc25C = 1 and CyclinB = 1 and Cdk1 = 0 and CHK1 = 0 or Wee1 = 0 and Cdc25C = 1 and CyclinB = 1 and Cdk1 = 1 or Wee1 = 1 and Cdc25C = 1 and CyclinB = 1 and CHK1 = 0; otherwise 0
   inputs: Wee1 (inhibits), Cdc25C (activates), CyclinB (activates), Cdk1 (activates), CHK1 (inhibits)
- pAPC: level 1 if Plk1 = 0 and CyclinB = 0 and pAPC = 1 and Cdc20 = 1 or Plk1 = 0 and CyclinB = 1 and Cdk1 = 0 and pAPC = 1 and Cdc20 = 1 or Plk1 = 0 and CyclinB = 1 and Cdk1 = 1 and pAPC = 1 or Plk1 = 1 and CyclinB = 0 and pAPC = 1 and Cdc20 = 1 or Plk1 = 1 and CyclinB = 1 and Cdk1 = 0 and pAPC = 1 and Cdc20 = 1 or Plk1 = 1 and CyclinB = 1 and Cdk1 = 1; otherwise 0
   inputs: Plk1 (activates), CyclinB (activates), Cdk1 (activates), pAPC (activates), Cdc20 (activates)
- Cdc20: level 1 if Emi1 = 0 and CyclinA = 0 and CyclinB = 0 and pAPC = 1 and Cdh1 = 0 or Emi1 = 0 and CyclinA = 0 and CyclinB = 1 and Cdk1 = 0 and pAPC = 1 and Cdh1 = 0 or Emi1 = 0 and CyclinA = 0 and CyclinB = 1 and Cdk1 = 1 and pAPC = 1 and Cdh1 = 0 and Mad2 = 0 or Emi1 = 0 and CyclinA = 1 and pAPC = 1 and Cdh1 = 0 and Mad2 = 0; otherwise 0
   inputs: Emi1 (inhibits), CyclinA (inhibits), CyclinB (inhibits), Cdk1 (inhibits), pAPC (activates), Cdh1 (inhibits), Mad2 (inhibits)
- Cdh1: level 1 if Emi1 = 0 and Cdc25A = 0 and CyclinB = 0 or Emi1 = 0 and Cdc25A = 0 and CyclinB = 1 and Cdk1 = 0 or Emi1 = 0 and Cdc25A = 1 and CyclinA = 0 and CyclinB = 0 or Emi1 = 0 and Cdc25A = 1 and CyclinA = 0 and CyclinB = 1 and Cdk1 = 0 or Emi1 = 1 and CyclinA = 0 and CyclinB = 0 or Emi1 = 1 and CyclinA = 0 and CyclinB = 1 and Cdk1 = 0; otherwise 0
   inputs: Emi1 (inhibits), Cdc25A (inhibits), CyclinA (inhibits), CyclinB (inhibits), Cdk1 (inhibits)
- Replication: level 1 if E2F1 = 0 and Pre_RC = 1 and Cdc25A = 1 and CyclinA = 1 and Replication = 1 and f4N_DNA = 0 and CAD = 0 or E2F1 = 1 and CyclinE = 0 and Pre_RC = 1 and Cdc25A = 1 and CyclinA = 1 and Replication = 1 and CAD = 0 or E2F1 = 1 and CyclinE = 1 and Pre_RC = 1 and Cdc25A = 1 and CAD = 0; otherwise 0
   inputs: E2F1 (activates), CyclinE (activates), Pre_RC (activates), Cdc25A (activates), CyclinA (activates), Replication (activates), f4N_DNA (inhibits), CAD (inhibits)
- ATR: level 1 if Replication = 1; otherwise 0
   inputs: Replication (activates)
- CHK1: level 1 if ATR = 1; otherwise 0
   inputs: ATR (activates)
- f4N_DNA: level 1 if Pre_RC = 0 and Replication = 0 and f4N_DNA = 1 and Cytokinesis = 0 and CAD = 0 or Pre_RC = 0 and Replication = 1 and f4N_DNA = 1 and CAD = 0 or Pre_RC = 1 and CyclinA = 0 and Replication = 0 and f4N_DNA = 1 and Cytokinesis = 0 and CAD = 0 or Pre_RC = 1 and CyclinA = 0 and Replication = 1 and f4N_DNA = 1 and CAD = 0 or Pre_RC = 1 and CyclinA = 1 and Replication = 0 and f4N_DNA = 1 and Cytokinesis = 0 and CAD = 0 or Pre_RC = 1 and CyclinA = 1 and Replication = 1 and CAD = 0; otherwise 0
   inputs: Pre_RC (activates), CyclinA (activates), Replication (activates), f4N_DNA (activates), Cytokinesis (inhibits), CAD (inhibits)
- Mad2: level 1 if U_Kinetochores = 1 and A_Kinetochores = 0; otherwise 0
   inputs: U_Kinetochores (activates), A_Kinetochores (inhibits)
- U_Kinetochores: level 1 if CyclinB = 0 and Cdh1 = 0 and f4N_DNA = 1 and U_Kinetochores = 1 and A_Kinetochores = 0 or CyclinB = 1 and Cdk1 = 0 and Cdh1 = 0 and f4N_DNA = 1 and U_Kinetochores = 1 and A_Kinetochores = 0 or CyclinB = 1 and Cdk1 = 1 and Cdh1 = 0 and f4N_DNA = 1 and A_Kinetochores = 0; otherwise 0
   inputs: CyclinB (activates), Cdk1 (activates), Cdh1 (inhibits), f4N_DNA (activates), U_Kinetochores (activates), A_Kinetochores (inhibits)
- A_Kinetochores: level 1 if Src = 0 and pAPC = 0 and Cdh1 = 0 and f4N_DNA = 1 and A_Kinetochores = 1 or Src = 0 and pAPC = 1 and Cdc20 = 0 and Cdh1 = 0 and f4N_DNA = 1 and A_Kinetochores = 1 or Src = 1 and Plk1 = 0 and pAPC = 0 and Cdh1 = 0 and f4N_DNA = 1 and A_Kinetochores = 1 or Src = 1 and Plk1 = 0 and pAPC = 1 and Cdc20 = 0 and Cdh1 = 0 and f4N_DNA = 1 and A_Kinetochores = 1 or Src = 1 and Plk1 = 1 and CyclinB = 0 and pAPC = 0 and Cdh1 = 0 and f4N_DNA = 1 and A_Kinetochores = 1 or Src = 1 and Plk1 = 1 and CyclinB = 0 and pAPC = 1 and Cdc20 = 0 and Cdh1 = 0 and f4N_DNA = 1 and A_Kinetochores = 1 or Src = 1 and Plk1 = 1 and CyclinB = 1 and Cdk1 = 0 and pAPC = 0 and Cdh1 = 0 and f4N_DNA = 1 and A_Kinetochores = 1 or Src = 1 and Plk1 = 1 and CyclinB = 1 and Cdk1 = 0 and pAPC = 1 and Cdc20 = 0 and Cdh1 = 0 and f4N_DNA = 1 and A_Kinetochores = 1 or Src = 1 and Plk1 = 1 and CyclinB = 1 and Cdk1 = 1 and pAPC = 0 and Cdh1 = 0 and f4N_DNA = 1 and U_Kinetochores = 0 and A_Kinetochores = 1 or Src = 1 and Plk1 = 1 and CyclinB = 1 and Cdk1 = 1 and pAPC = 0 and Cdh1 = 0 and f4N_DNA = 1 and U_Kinetochores = 1 or Src = 1 and Plk1 = 1 and CyclinB = 1 and Cdk1 = 1 and pAPC = 1 and Cdc20 = 0 and Cdh1 = 0 and f4N_DNA = 1 and U_Kinetochores = 0 and A_Kinetochores = 1 or Src = 1 and Plk1 = 1 and CyclinB = 1 and Cdk1 = 1 and pAPC = 1 and Cdc20 = 0 and Cdh1 = 0 and f4N_DNA = 1 and U_Kinetochores = 1; otherwise 0
   inputs: Src (activates), Plk1 (activates), CyclinB (activates), Cdk1 (activates), pAPC (inhibits), Cdc20 (inhibits), Cdh1 (inhibits), f4N_DNA (activates), U_Kinetochores (activates), A_Kinetochores (activates)
- Plk1_H: level 1 if FoxO3 = 0 and FoxO1 = 0 and FoxM1 = 1 and Plk1 = 1 and Plk1_H = 1 or FoxO3 = 0 and FoxO1 = 1 and FoxM1 = 1 and Plk1 = 1 or FoxO3 = 1 and FoxM1 = 1 and Plk1 = 1; otherwise 0
   inputs: FoxO3 (activates), FoxO1 (activates), FoxM1 (activates), Plk1 (activates), Plk1_H (activates)
- Ect2: level 1 if Cdh1 = 1 and f4N_DNA = 1 and U_Kinetochores = 0 and A_Kinetochores = 0 and Plk1_H = 1; otherwise 0
   inputs: Cdh1 (activates), f4N_DNA (activates), U_Kinetochores (inhibits), A_Kinetochores (inhibits), Plk1_H (activates)
- Cytokinesis: level 1 if FAK = 1 and Src = 1 and Ect2 = 1; otherwise 0
   inputs: FAK (activates), Src (activates), Ect2 (activates)
- Trail: level 1 if Trail = 1; otherwise 0
   inputs: Trail (activates)
- DR4_5: level 1 if Trail = 1; otherwise 0
   inputs: Trail (activates)
- Casp8: level 1 if DR4_5 = 0 and Casp3 = 1 or DR4_5 = 1; otherwise 0
   inputs: DR4_5 (activates), Casp3 (activates)
- Casp2: level 1 if CyclinB = 0 and Mad2 = 0 and Casp3 = 1 or CyclinB = 0 and Mad2 = 1 and U_Kinetochores = 0 and Casp3 = 1 or CyclinB = 0 and Mad2 = 1 and U_Kinetochores = 1 or CyclinB = 1 and Cdk1 = 0 and Mad2 = 0 and Casp3 = 1 or CyclinB = 1 and Cdk1 = 0 and Mad2 = 1 and U_Kinetochores = 0 and Casp3 = 1 or CyclinB = 1 and Cdk1 = 0 and Mad2 = 1 and U_Kinetochores = 1 or CyclinB = 1 and Cdk1 = 1 and Casp3 = 1; otherwise 0
   inputs: CyclinB (inhibits), Cdk1 (inhibits), Mad2 (activates), U_Kinetochores (activates), Casp3 (activates)
- MCL_1: level 1 if ERK = 0 and AKT_B = 0 and GSK3 = 0 and CyclinB = 0 and Casp2 = 0 and Casp3 = 0 or ERK = 0 and AKT_B = 0 and GSK3 = 0 and CyclinB = 1 and Cdk1 = 0 and Casp2 = 0 and Casp3 = 0 or ERK = 0 and AKT_B = 0 and GSK3 = 0 and CyclinB = 1 and Cdk1 = 1 and U_Kinetochores = 0 and Casp2 = 0 and Casp3 = 0 or ERK = 0 and AKT_B = 1 and GSK3 = 0 and CyclinB = 0 and Casp2 = 0 and Casp3 = 0 or ERK = 0 and AKT_B = 1 and GSK3 = 0 and CyclinB = 1 and Cdk1 = 0 and Casp2 = 0 and Casp3 = 0 or ERK = 0 and AKT_B = 1 and GSK3 = 0 and CyclinB = 1 and Cdk1 = 1 and U_Kinetochores = 0 and Casp2 = 0 and Casp3 = 0 or ERK = 0 and AKT_B = 1 and GSK3 = 1 and E2F1 = 0 and CyclinB = 0 and Casp2 = 0 and Casp3 = 0 or ERK = 0 and AKT_B = 1 and GSK3 = 1 and E2F1 = 0 and CyclinB = 1 and Cdk1 = 0 and Casp2 = 0 and Casp3 = 0 or ERK = 0 and AKT_B = 1 and GSK3 = 1 and E2F1 = 0 and CyclinB = 1 and Cdk1 = 1 and U_Kinetochores = 0 and Casp2 = 0 and Casp3 = 0 or ERK = 1 and AKT_B = 0 and GSK3 = 0 and CyclinB = 0 and Casp2 = 0 and Casp3 = 0 or ERK = 1 and AKT_B = 0 and GSK3 = 0 and CyclinB = 1 and Cdk1 = 0 and Casp2 = 0 and Casp3 = 0 or ERK = 1 and AKT_B = 0 and GSK3 = 0 and CyclinB = 1 and Cdk1 = 1 and U_Kinetochores = 0 and Casp2 = 0 and Casp3 = 0 or ERK = 1 and AKT_B = 1 and CyclinB = 0 and Casp2 = 0 and Casp3 = 0 or ERK = 1 and AKT_B = 1 and CyclinB = 1 and Cdk1 = 0 and Casp2 = 0 and Casp3 = 0 or ERK = 1 and AKT_B = 1 and CyclinB = 1 and Cdk1 = 1 and U_Kinetochores = 0 and Casp2 = 0 and Casp3 = 0; otherwise 0
   inputs: ERK (activates), AKT_B (activates), GSK3 (inhibits), E2F1 (inhibits), CyclinB (inhibits), Cdk1 (inhibits), U_Kinetochores (inhibits), Casp2 (inhibits), Casp3 (inhibits)
- BCLXL: level 1 if Plk1 = 0 and CyclinB = 0 and U_Kinetochores = 0 and BCL2 = 1 and BAD = 0 and Casp3 = 0 or Plk1 = 0 and CyclinB = 0 and U_Kinetochores = 1 and MCL_1 = 1 and BCL2 = 1 and BAD = 0 and Casp3 = 0 or Plk1 = 0 and CyclinB = 1 and Cdk1 = 0 and U_Kinetochores = 0 and BCL2 = 1 and BAD = 0 and Casp3 = 0 or Plk1 = 0 and CyclinB = 1 and Cdk1 = 0 and U_Kinetochores = 1 and MCL_1 = 1 and BCL2 = 1 and BAD = 0 and Casp3 = 0 or Plk1 = 0 and CyclinB = 1 and Cdk1 = 1 and U_Kinetochores = 0 and BCL2 = 1 and BAD = 0 and Casp3 = 0 or Plk1 = 1 and CyclinB = 0 and BCL2 = 1 and BAD = 0 and Casp3 = 0 or Plk1 = 1 and CyclinB = 1 and Cdk1 = 0 and BCL2 = 1 and BAD = 0 and Casp3 = 0 or Plk1 = 1 and CyclinB = 1 and Cdk1 = 1 and U_Kinetochores = 0 and BCL2 = 1 and BAD = 0 and Casp3 = 0 or Plk1 = 1 and CyclinB = 1 and Cdk1 = 1 and U_Kinetochores = 1 and MCL_1 = 1 and BCL2 = 1 and BAD = 0 and Casp3 = 0; otherwise 0
   inputs: Plk1 (activates), CyclinB (inhibits), Cdk1 (inhibits), U_Kinetochores (inhibits), MCL_1 (activates), BCL2 (activates), BAD (inhibits), Casp3 (inhibits)
- BCL2: level 1 if Plk1 = 0 and U_Kinetochores = 0 and BAD = 0 and BIK = 0 and BIM = 0 and Casp3 = 0 or Plk1 = 0 and U_Kinetochores = 1 and MCL_1 = 1 and BCLXL = 1 and BAD = 0 and BIK = 0 and BIM = 0 and Casp3 = 0 or Plk1 = 1 and CyclinB = 0 and BAD = 0 and BIK = 0 and BIM = 0 and Casp3 = 0 or Plk1 = 1 and CyclinB = 1 and Cdk1 = 0 and BAD = 0 and BIK = 0 and BIM = 0 and Casp3 = 0 or Plk1 = 1 and CyclinB = 1 and Cdk1 = 1 and U_Kinetochores = 0 and BAD = 0 and BIK = 0 and BIM = 0 and Casp3 = 0 or Plk1 = 1 and CyclinB = 1 and Cdk1 = 1 and U_Kinetochores = 1 and MCL_1 = 0 and BCLXL = 1 and BAD = 0 and BIK = 0 and BIM = 0 and Casp3 = 0 or Plk1 = 1 and CyclinB = 1 and Cdk1 = 1 and U_Kinetochores = 1 and MCL_1 = 1 and BAD = 0 and BIK = 0 and BIM = 0 and Casp3 = 0; otherwise 0
   inputs: Plk1 (activates), CyclinB (inhibits), Cdk1 (inhibits), U_Kinetochores (inhibits), MCL_1 (activates), BCLXL (activates), BAD (inhibits), BIK (inhibits), BIM (inhibits), Casp3 (inhibits)
- BAD: level 1 if ERK = 0 and AKT_B = 0 and AKT_H = 0 and S6K = 0 or ERK = 0 and AKT_B = 0 and AKT_H = 0 and S6K = 1 and Casp8 = 0 and Casp3 = 1 or ERK = 0 and AKT_B = 0 and AKT_H = 0 and S6K = 1 and Casp8 = 1 or ERK = 0 and AKT_B = 0 and AKT_H = 1 and Casp8 = 0 and Casp3 = 1 or ERK = 0 and AKT_B = 0 and AKT_H = 1 and Casp8 = 1 or ERK = 0 and AKT_B = 1 and AKT_H = 0 and Casp8 = 0 and Casp3 = 1 or ERK = 0 and AKT_B = 1 and AKT_H = 0 and Casp8 = 1 or ERK = 0 and AKT_B = 1 and AKT_H = 1 and Casp3 = 1 or ERK = 1 and AKT_B = 0 and AKT_H = 0 and Casp8 = 0 and Casp3 = 1 or ERK = 1 and AKT_B = 0 and AKT_H = 0 and Casp8 = 1 or ERK = 1 and AKT_B = 0 and AKT_H = 1 and Casp3 = 1 or ERK = 1 and AKT_B = 1 and AKT_H = 0 and S6K = 0 and Casp8 = 0 and Casp3 = 1 or ERK = 1 and AKT_B = 1 and AKT_H = 0 and S6K = 0 and Casp8 = 1 or ERK = 1 and AKT_B = 1 and AKT_H = 0 and S6K = 1 and Casp3 = 1 or ERK = 1 and AKT_B = 1 and AKT_H = 1 and Casp3 = 1; otherwise 0
   inputs: ERK (inhibits), AKT_B (inhibits), AKT_H (inhibits), S6K (inhibits), Casp8 (activates), Casp3 (activates)
- BIK: level 1 if MCL_1 = 0 and BCLXL = 0 and BCL2 = 0; otherwise 0
   inputs: MCL_1 (inhibits), BCLXL (inhibits), BCL2 (inhibits)
- BIM: level 1 if ERK = 0 and FoxO3 = 1 and GSK3 = 1 and MCL_1 = 0 and BCLXL = 0 and BCL2 = 0; otherwise 0
   inputs: ERK (inhibits), FoxO3 (activates), GSK3 (activates), MCL_1 (inhibits), BCLXL (inhibits), BCL2 (inhibits)
- BID: level 1 if Casp8 = 0 and Casp2 = 1 and MCL_1 = 0 and BCLXL = 0 and BCL2 = 0 or Casp8 = 1; otherwise 0
   inputs: Casp8 (activates), Casp2 (activates), MCL_1 (inhibits), BCLXL (inhibits), BCL2 (inhibits)
- BAK: level 1 if MCL_1 = 0 and BCLXL = 0 and BIK = 0 and BIM = 0 and BID = 1 or MCL_1 = 0 and BCLXL = 0 and BIK = 0 and BIM = 1 or MCL_1 = 0 and BCLXL = 0 and BIK = 1 or MCL_1 = 0 and BCLXL = 1 and BID = 1 or MCL_1 = 1 and BCLXL = 0 and BID = 1 or MCL_1 = 1 and BCLXL = 1 and BCL2 = 0 and BID = 1 or MCL_1 = 1 and BCLXL = 1 and BCL2 = 1 and BIK = 0 and BIM = 1 and BID = 1 or MCL_1 = 1 and BCLXL = 1 and BCL2 = 1 and BIK = 1 and BID = 1; otherwise 0
   inputs: MCL_1 (inhibits), BCLXL (inhibits), BCL2 (inhibits), BIK (activates), BIM (activates), BID (activates)
- BAX: level 1 if MCL_1 = 0 and BCLXL = 0 and BCL2 = 0 and BIK = 0 and BIM = 0 and BID = 1 or MCL_1 = 0 and BCLXL = 0 and BCL2 = 0 and BIK = 0 and BIM = 1 or MCL_1 = 0 and BCLXL = 0 and BCL2 = 0 and BIK = 1 or MCL_1 = 0 and BCLXL = 0 and BCL2 = 1 and BIM = 1 or MCL_1 = 0 and BCLXL = 1 and BIM = 1 or MCL_1 = 1 and BCLXL = 0 and BCL2 = 0 and BIK = 0 and BIM = 0 and BID = 1 or MCL_1 = 1 and BCLXL = 0 and BCL2 = 0 and BIK = 0 and BIM = 1 or MCL_1 = 1 and BCLXL = 0 and BCL2 = 0 and BIK = 1 or MCL_1 = 1 and BCLXL = 0 and BCL2 = 1 and BIM = 1 or MCL_1 = 1 and BCLXL = 1 and BCL2 = 0 and BIM = 1 or MCL_1 = 1 and BCLXL = 1 and BCL2 = 1 and BIK = 0 and BIM = 1 and BID = 1 or MCL_1 = 1 and BCLXL = 1 and BCL2 = 1 and BIK = 1 and BIM = 1; otherwise 0
   inputs: MCL_1 (inhibits), BCLXL (inhibits), BCL2 (inhibits), BIK (activates), BIM (activates), BID (activates)
- Cyto_C: level 1 if BAK = 0 and BAX = 1 or BAK = 1; otherwise 0
   inputs: BAK (activates), BAX (activates)
- SMAC: level 1 if BAK = 0 and BAX = 1 or BAK = 1; otherwise 0
   inputs: BAK (activates), BAX (activates)
- IAPs: level 1 if AKT_H = 0 and SMAC = 0 or AKT_H = 1; otherwise 0
   inputs: AKT_H (activates), SMAC (inhibits)
- Casp9: level 1 if Cyto_C = 0 and Casp3 = 1 or Cyto_C = 1 and IAPs = 0 or Cyto_C = 1 and IAPs = 1 and Casp3 = 1; otherwise 0
   inputs: Cyto_C (activates), IAPs (inhibits), Casp3 (activates)
- Casp3: level 1 if Casp8 = 0 and IAPs = 0 and Casp9 = 0 and Casp3 = 1 or Casp8 = 0 and IAPs = 0 and Casp9 = 1 or Casp8 = 0 and IAPs = 1 and Casp9 = 1 and Casp3 = 1 or Casp8 = 1 and IAPs = 0 or Casp8 = 1 and IAPs = 1 and Casp9 = 0 and Casp3 = 1 or Casp8 = 1 and IAPs = 1 and Casp9 = 1; otherwise 0
   inputs: Casp8 (activates), IAPs (inhibits), Casp9 (activates), Casp3 (activates)
- CAD: level 1 if Casp9 = 1 and Casp3 = 1; otherwise 0
   inputs: Casp9 (activates), Casp3 (activates)

This is Regan2022 - Mechanosensitive EMT model (SBML model, repository sybila/biodivine-boolean-models).

Publication: PMID 36968076

This file contains a 136-node modular Boolean network model of EMT triggered by biomechanical and growth signaling crosstalk, linked to a published network of epithelial contact inhibition, proliferation, and apoptosis (MODEL2006170001). This model reproduces the ability of the core EMT transcriptional network to maintain distinct epithelial, hybrid E/M and mesenchymal states, as well as EMT driven by mitogens such as EGF on stiff ECM. We also reproduce the observed lack of stepwise MET, in that our model's dynamics does not pass through the hybrid E/M state during MET. We show that in the absence of strong autocrine signals such as TGFβ (not included in this version), cells cannot maintain their mesenchymal state in the absence of mitogens, on softer matrices, or at high cell density. (part 2 of 2)